An enzyme

[Reaction]
* (+)-copalyl diphosphate + H2O = phyllocladan-16alpha-ol + diphosphate

[Reactions in KEGG]
* Copalyl diphosphate + H2O <=> Phyllocladan-16alpha-ol + Diphosphate (R09686)

[Substrates]
* (+)-copalyl diphosphate; H2O

[Products]
* phyllocladan-16alpha-ol; diphosphate

[Pathways]
* Diterpenoid biosynthesis (map00904)
* Biosynthesis of secondary metabolites (map01110)

The enzyme described above: phyllocladan-16alpha-ol synthase
EC 4.2.3.45
Class: Lyases > Carbon-oxygen lyases > Acting on phosphates
Systematic name: (+)-copalyl-diphosphate diphosphate-lyase (phyllocladan-16alpha-ol-forming)
Also called: PaDC1

[Comment]
* The adjacent gene PaDC2 codes EC 5.5.1.12 copalyl diphosphate synthase.

[Orthologs]
* phyllocladan-16alpha-ol/copalyl diphosphate synthase (DC1, K20514)

[History]
* EC 4.2.3.45 created 2009

[References]
* Toyomasu T et al. Identification of diterpene biosynthetic gene clusters and functional analysis of labdane-related diterpene cyclases in Phomopsis amygdali. Biosci Biotechnol Biochem 72:1038-47 (2008) PMID:18391465
